EC 1.3.1, With NAD(+) or NADP(+) as acceptor (SABIO-RK enzyme)
Class: Oxidoreductases > Acting on the CH-CH group of donors > With NAD(+) or NADP(+) as acceptor

Reactions measured:
- NADP+ + Propanoyl-CoA <-> H+ + NADPH + Acryloyl-CoA
- NAD+ + Palmitoyl-CoA <-> NADH + H+ + trans-Hexadec-2-enoyl-CoA
- NADP+ + Palmitoyl-CoA <-> H+ + NADPH + trans-Hexadec-2-enoyl-CoA
- NADP+ + Lauroyl-CoA <-> H+ + NADPH + 2-trans-Dodecenoyl-CoA
- NAD+ + Myristoyl-CoA <-> NADH + H+ + trans-Tetradec-2-enoyl-CoA
- NADP+ + Myristoyl-CoA <-> H+ + NADPH + trans-Tetradec-2-enoyl-CoA
- NAD+ + Decanoyl-CoA <-> NADH + H+ + trans-Dec-2-enoyl-CoA
- NADP+ + Decanoyl-CoA <-> H+ + NADPH + trans-Dec-2-enoyl-CoA
- H+ + NADPH + 5-(3'-Carboxy-3'-oxopropenyl)-4,6-dihydroxypicolinate <-> NADP+ + 5-(3'-Carboxy-3'-oxopropyl)-4,6-dihydroxypicolinate
- NAD+ + 2,5-Dichloro-2,5-cyclohexadiene-1,4-diol <-> NADH + H+ + 2,5-Dichlorohydroquinone
- NAD+ + 3,6-Dichloro-cis-1,2-dihydroxycyclohexa-3,5-diene <-> NADH + H+ + 3,6-Dichlorocatechol
- 4-Coumaroyl-CoA <-> Isoliquiritigenin
- NAD+ + cis-3-(Carboxy-ethyl)-3,5-cyclo-hexadiene-1,2-diol <-> NADH + H+ + 3-(2,3-Dihydroxyphenyl)propanoate
- NAD+ + cis-3-(3-Carboxyethenyl)-3,5-cyclohexadiene-1,2-diol <-> NADH + H+ + trans-2,3-Dihydroxycinnamate
- NADH + H+ + Cyclohex-2-enone <-> NAD+ + Cyclohexanone
- H+ + NADPH + Acrolein <-> NADP+ + Propanal
- H+ + NADPH + Crotonaldehyde <-> NADP+ + Butanal
- H+ + NADPH + 3-Buten-2-one <-> NADP+ + 2-Butanone
- H+ + NADPH + 1-Penten-3-one <-> NADP+ + 3-Pentanone
- H+ + NADPH + 3-Penten-2-one <-> NADP+ + 2-Pentanone
- H+ + NADPH + 4-Hexen-3-one <-> NADP+ + 3-Hexanone
- NADH + H+ + Acrolein <-> NAD+ + Propanal